Pathway figure: PoCos: Population Covering Locus Sets for Risk Assessment in Complex Diseases
Paper: PoCos: Population Covering Locus Sets for Risk Assessment in Complex Diseases. Marzieh Ayati, et al. PLoS Comput Biol. 2016 Nov;12(11):e1005195. PMC5105987, Fig 12
Automatic matches of the figure's words to Homo sapiens gene names (unchecked): ADRM1, SLC6A3, CEP78, RIMS1, ERC2, CAMK2A, TCOF1, CDX1, PDGFRB

Caption: Two NetPocos associated with Bipolar Disorder (BD). These NetPocos are consistently selected by L1 regularized logistic regression in the final model for risk prediction. The circle nodes represent proteins and rectangular nodes represent SNPs. Red dashed lines represent the eQTL association between a SNP and a gene, purple lines indicate that a SNP is in the ROI of the respective gene, and the blue edges represent a protein-protein interaction (PPI) between the products of respective genes. The genes that are previously reported to be associated with CAD are highlighted in gold. (a) A NetPoco enriched in regulation of dopamin metabolic process which plays a central role in bipolar disorder (p-value = 8.67e-6), (b) a NetPoco enriched in regulation of neurotrasmitter secretion and insulin receptor signaling pathway (p-value = 0.0007).
